Protein glycosylation: steps and enzymes across species (part 6 of 6)

Class: Protein modification. Curated in 151 organisms.

- GalNAc(5)-diNAcBac-PP-undecaprenol beta-1,3-glucosyltransferase (EC 2.4.1.293), 1 protein: [alpha-D-GalNAc-(1->4)]4-alpha-D-GalNAc-(1->3)-alpha-D-diNAcBac-tri-trans,hepta-cis-undecaprenyl diphosphate + UDP-alpha-D-glucose = [alpha-D-GalNAc-(1->4)]2-[beta-D-Glc-(1->3)]-[alpha-D-GalNAc-(1->4)]2-alpha-D-GalNAc-(1->3)-alpha-D-diNAcBac-tri-trans,hepta-cis-undecaprenyl diphosphate + UDP + H(+)
- N-acetylgalactosamine-N,N'-diacetylbacillosaminyl-diphospho-undecaprenol 4-alpha-N-acetylgalactosaminyltransferase (EC 2.4.1.291), 1 protein: N-acetyl-alpha-D-galactosaminyl-(1->3)-N,N'-diacetyl-alpha-D-bacillosaminyl-tri-trans,hepta-cis-undecaprenyl diphosphate + UDP-N-acetyl-alpha-D-galactosamine = N-acetyl-alpha-D-galactosaminyl-(1->4)-N-acetyl-alpha-D-galactosaminyl-(1->3)-N,N'-diacetyl-alpha-D-bacillosaminyl-tri-trans,heptacis-undecaprenyl diphosphate + UDP + H(+)
- Protein glycosylation K (EC 7.5.2.5), 1 protein: ATP + H2O + lipopolysaccharideSide 1 = ADP + phosphate + lipopolysaccharideSide 2.
- Dehydrodolichyl diphosphate synthase (EC 2.5.1.-), 1 protein
